Neuropeptide Y drives vitiligo progression via NPYR-mediated NFKB activation: a novel therapeutic target
Neuropeptide Y drives vitiligo progression via NPYR-mediated NF-κB activation: a novel therapeutic target. Bowen Tian, et al. Sci Rep. 2026;16(NA). PMC13276352, F8

The schematic diagram for mechanism of NPY-induced vitiligo progression via the NPY2R/NF-kB pathway

Automatic matches of the figure's words to Homo sapiens gene names (unchecked): NPY2R, CXCL9, CXCL10, NPY
